PLEKHA4 (Homo sapiens): relations recorded in Comparative Toxicogenomics Database
This database curates links between chemicals and genes. Its gene-to-gene pairs are inferred by rule, often only because both genes are linked to the same chemical, so the cited papers may not show a direct effect.

PLEKHA4 has its expression controlled by TGFB1 [PMID 30165855]; TP53 [PMID 19946333].
PLEKHA4 is affected by 17beta-estradiol [PMID 30165855]; FR900359 [PMID 37730182]; N(alpha)-methyl-L-tryptophan [PMID 31054353]; N-methyl-4-phenylpyridinium [PMID 24810058]; S-(1,2-dichlorovinyl)-L-cysteine [PMID 35811015]; aristolochic acid A [PMID 33212167]; benzo[a]pyrene [PMID 27901495, 32234424]; cadmium atom [PMID 35301059]; caffeine [PMID 35688186]; disodium selenite [PMID 18175754]; doxorubicin [PMID 29803840]; entinostat [PMID 27188386]; lipopolysaccharide [PMID 35811015]; nickel atom [PMID 24768652, 25583101]; silicon dioxide [PMID 25895662]; sodium arsenite [PMID 29301061]; sunitinib [PMID 31533062]; temozolomide [PMID 31758290]; valproic acid [PMID 29154799].